Left side:
- heptadecanoate [margarate]: CHEBI:32366; formula C17H33O2, charge -1; SMILES CCCCCCCCCCCCCCCCC(=O)[O-]
- ATP [ATP(4−)]: CHEBI:30616; formula C10H12N5O13P3, charge -4; SMILES Nc1ncnc2c1ncn2[C@@H]1O[C@H](COP(=O)([O-])OP(=O)([O-])OP(=O)([O-])[O-])[C@@H](O)[C@H]1O
- CoA [coenzyme A(4−)]: CHEBI:57287; formula C21H32N7O16P3S, charge -4; SMILES CC(C)(COP(=O)([O-])OP(=O)([O-])OC[C@H]1O[C@@H](n2cnc3c(N)ncnc32)[C@H](O)[C@@H]1OP(=O)([O-])[O-])[C@@H](O)C(=O)NCCC(=O)NCCS
Right side:
- heptadecanoyl-CoA [heptadecanoyl-CoA(4−)]: CHEBI:74307; formula C38H64N7O17P3S, charge -4; SMILES CCCCCCCCCCCCCCCCC(=O)SCCNC(=O)CCNC(=O)[C@H](O)C(C)(C)COP(=O)([O-])OP(=O)([O-])OC[C@H]1O[C@@H](n2cnc3c(N)ncnc32)[C@H](O)[C@@H]1OP(=O)([O-])[O-]
- AMP [adenosine 5'-monophosphate(2−)]: CHEBI:456215; formula C10H12N5O7P, charge -2; SMILES Nc1ncnc2c1ncn2[C@@H]1O[C@H](COP(=O)([O-])[O-])[C@@H](O)[C@H]1O
- diphosphate [diphosphate(3−)]: CHEBI:33019; formula HO7P2, charge -3; SMILES O=P([O-])([O-])OP(=O)([O-])O
Reaction SMILES (left to right): CCCCCCCCCCCCCCCCC(=O)[O-].NC1=NC=NC2=C1N=CN2[C@@H]1O[C@H](COP(=O)([O-])OP(=O)([O-])OP(=O)([O-])[O-])[C@@H](O)[C@H]1O.CC(C)(COP(=O)([O-])OP(=O)([O-])OC[C@H]1O[C@@H](N2C=NC3=C2N=CN=C3N)[C@H](O)[C@@H]1OP(=O)([O-])[O-])[C@@H](O)C(=O)NCCC(=O)NCCS>>CCCCCCCCCCCCCCCCC(=O)SCCNC(=O)CCNC(=O)[C@H](O)C(C)(C)COP(=O)([O-])OP(=O)([O-])OC[C@H]1O[C@@H](N2C=NC3=C2N=CN=C3N)[C@H](O)[C@@H]1OP(=O)([O-])[O-].NC1=NC=NC2=C1N=CN2[C@@H]1O[C@H](COP(=O)([O-])[O-])[C@@H](O)[C@H]1O.O=P([O-])([O-])OP(=O)([O-])O
Status: approved, chemically balanced.

Enzymes curated in Swiss-Prot (2 proteins, 1 organisms):
- Saccharomyces cerevisiae (strain ATCC 204508 / S288c) (Baker's yeast): FAA1, Long-chain-fatty-acid--CoA ligase 1 (P30624; physiological direction left-to-right; experimental; PMID:8206942); FAA2, Long-chain-fatty-acid--CoA ligase 2 (P39518; physiological direction left-to-right; experimental; PMID:8206942)

Literature: PMID:8206942

These participants make up RHEA:44084: heptadecanoate + ATP + CoA = heptadecanoyl-CoA + AMP + diphosphate
Gene Ontology function: GO:0004467 long-chain fatty acid-CoA ligase activity
Specific form of: a long-chain fatty acid + ATP + CoA = a long-chain fatty acyl-CoA + AMP + diphosphate (RHEA:15421)
